tRNA (uracil-5-)-methyltransferase
KEGG ortholog K15332
Symbol: TRMT2A
EC: 2.1.1.-

[Functional classification]
  KEGG Orthology (KO) > Brite Hierarchies > Protein families: genetic information processing > Transfer RNA biogenesis
  Transfer RNA biogenesis > Eukaryotic type > tRNA modification factors > Methyltransferases

[Genes in model organisms]
  Homo sapiens (human): TRMT2A
  Mus musculus (house mouse): Trmt2a
  Drosophila melanogaster (fruit fly): CG3808
  Caenorhabditis elegans (nematode): trm-2A
  Arabidopsis thaliana (thale cress): AT2G28450
  Rattus norvegicus (rat): Trmt2a
  Danio rerio (zebrafish): trmt2a
  Oryza sativa japonica (Japanese rice): 9271204

[References]
  Hicks DG et al. The expression of TRMT2A, a novel cell cycle regulated protein, identifies a subset of breast cancer patients with HER2 over-expression that are at an increased risk of recurrence. BMC Cancer 10:108 (2010) doi:10.1186/1471-2407-10-108
